Organism: Escherichia coli O81 (strain ED1a)

Sub-pathway: L-isoleucine from 2-oxobutanoate
Step 2 of 4: Ketol-acid reductoisomerase (NADP(+)), gene ilvC (ECED1_4460), UniProt B7N269, EC 1.1.1.86
  (2R)-2,3-dihydroxy-3-methylbutanoate + NADP(+) = (2S)-2-acetolactate + NADPH + H(+) [RHEA:22068]
  (2R,3R)-2,3-dihydroxy-3-methylpentanoate + NADP(+) = (S)-2-ethyl-2-hydroxy-3-oxobutanoate + NADPH + H(+) [RHEA:13493]
  Cofactors: Mg(2+)
  Function: Involved in the biosynthesis of branched-chain amino acids (BCAA). Catalyzes an alkyl-migration followed by a ketol-acid reduction of (S)-2-acetolactate (S2AL) to yield (R)-2,3-dihydroxy-isovalerate. In the isomerase reaction, S2AL is rearranged via a Mg-dependent methyl migration to produce 3-hydroxy-3-methyl-2-ketobutyrate (HMKB). In the reductase reaction, this 2-ketoacid undergoes a metal-dependent reduction by NADPH to yield (R)-2,3-dihydroxy-isovalerate.
  Evidence for the pathway: by sequence model
Step 3 of 4: Dihydroxy-acid dehydratase, gene ilvD (ECED1_4457), UniProt B7N266, EC 4.2.1.9
  (2R)-2,3-dihydroxy-3-methylbutanoate => 3-methyl-2-oxobutanoate + H2O [RHEA:24809]
  (2R,3R)-2,3-dihydroxy-3-methylpentanoate => (S)-3-methyl-2-oxopentanoate + H2O [RHEA:27694]
  Cofactors: [2Fe-2S] cluster, Mg(2+)
  Function: Functions in the biosynthesis of branched-chain amino acids. Catalyzes the dehydration of (2R,3R)-2,3-dihydroxy-3-methylpentanoate (2,3-dihydroxy-3-methylvalerate) into 2-oxo-3-methylpentanoate (2-oxo-3-methylvalerate) and of (2R)-2,3-dihydroxy-3-methylbutanoate (2,3-dihydroxyisovalerate) into 2-oxo-3-methylbutanoate (2-oxoisovalerate), the penultimate precursor to L-isoleucine and L-valine, respectively.
  Evidence for the pathway: by sequence model

Pathway: L-isoleucine biosynthesis (amino-acid biosynthesis) in Escherichia coli O81 (strain ED1a).
